Drug: Temanogrel hydrochloride (USAN)
KEGG drug D09977

Properties:
  Formula: C24H28N4O4. HCl
  Exact mass: 472.1877
  Mol weight: 472.96

Efficacy:
  Anticoagulant, Platelet aggregation inhibitor, Serotonin 5-HT2 receptor antagonist

Targets:
  HTR2A

Pathways of the targets:
  Calcium signaling pathway (hsa04020)
  Neuroactive ligand-receptor interaction (hsa04080)

Classification:
  Target-based classification of drugs > G Protein-coupled receptors > Rhodopsin family > Serotonin > HTR2A

Comment:
  Chemical structure group: DG01334

Cross-references:
  CAS: 957466-27-2
  PubChem: 135626698
  LigandBox: D09977
